proline racemase
KEGG reaction R01255

Equation
L-Proline <=> D-Proline

Compounds
  L-Proline (C00148, C5H9NO2)
  D-Proline (C00763, C5H9NO2)

Substrate-product pairs
  L-Proline / D-Proline (RC00479)

Pathways
  Arginine and proline metabolism (map00330)
  D-Amino acid metabolism (map00470)
  Metabolic pathways (map01100)

Enzymes
  proline racemase (EC 5.1.1.4)

Orthologs
  proline racemase (prdF, K01777)

Cross-references
  RHEA: 10683
